mipafox
organism not stated, Comparative Toxicogenomics Database, MeSH C005238

Mipafox affects the activity of protein:
- PNPLA6 (PMID 8343994)

Mipafox results in decreased activity of protein:
- PNPLA6 (PMID 8211998)
